Transcription factor: ZNF267 (zinc finger protein 267)
Species: Homo sapiens
Database: TRRUST v2
Content: regulatory links found by sentence-based text mining and checked by hand

Repressed targets (1):
- MMP10 (matrix metallopeptidase 10): PMID 16054593
